phosphatidyl-L-serine
Type: small molecule
Organism: Homo sapiens
Identifier: CHEBI:18303

Curated causal relations that act on it:
1. OSBPL9-OSBPL10 oxysterol-binding protein-related complex (complex: OSBPL10, OSBPL9) up-regulates the quantity of phosphatidyl-L-serine (small molecule) by relocalization.
  Evidence (PMID 36853333; Homo sapiens): We showed that the PH domains of ORP9 and ORP10 could interact with PI4P on the TGN, providing the membrane tethering to target TGN. This reconstitution system demonstrated that the ORP9-ORP10 complex efficiently transfers PI4P/PS between the apposed membranes. Previous studies showed that ORP10 maintains the ER-TGN MCSs integrity with the requirement of PS transfer from the ER to the TGN.